Il4ra: innate immunity interactions
Curated in InnateDB. Organism: Mus musculus.

Il13ra1 interacts with Il4ra (physical association). coimmunoprecipitation, PMID 10409622
Il4ra interacts with STAT5A (physical association; Il4ra dna). electrophoretic mobility supershift assay, T cell, peripheral blood, PMID 18820682
Il4ra interacts with STAT5B (physical association; Il4ra dna). electrophoretic mobility supershift assay, T cell, peripheral blood, PMID 18820682
Il4ra interacts with Stat3 (physical association; Il4ra dna). chromatin immunoprecipitation assays, fibroblast, embryonic fibroblast cell line, PMID 19282476
Il4ra interacts with Stat5a (physical association; Il4ra dna). chromatin immunoprecipitation assay, T cell, spleen, PMID 18820682
Il4ra interacts with Stat5b (physical association; Il4ra dna). chromatin immunoprecipitation assay, T cell, spleen, PMID 18820682
Irs1 interacts with Il4ra (physical association). anti bait coimmunoprecipitation, T-helper 2 cell, PMID 7929391
Irs2 interacts with Il4ra (physical association). anti bait coimmunoprecipitation, T cell, spleen, PMID 17200144
Jak1 interacts with Il4ra (physical association). anti bait coimmunoprecipitation, T-helper 2 cell, PMID 7929391
Socs5 physically interacts with Il4ra (physical interaction). gst pull down, kidney, PMID 12242343
Stat6 interacts with Il4ra (physical association; Il4ra dna). chromatin immunoprecipitation assay, T-helper 2 cell, spleen, PMID 20620946